Organism: Citrobacter koseri (strain ATCC BAA-895 / CDC 4225-83 / SGSC4696)

Sub-pathway: isopentenyl diphosphate from 1-deoxy-D-xylulose 5-phosphate
Step 2 of 6: 2-C-methyl-D-erythritol 4-phosphate cytidylyltransferase, gene ispD (CKO_04108), UniProt A8ANW1, EC 2.7.7.60
  2-C-methyl-D-erythritol 4-phosphate + CTP + H(+) = 4-CDP-2-C-methyl-D-erythritol + diphosphate [RHEA:13429]
  Function: Catalyzes the formation of 4-diphosphocytidyl-2-C-methyl-D-erythritol from CTP and 2-C-methyl-D-erythritol 4-phosphate (MEP).
  Evidence for the pathway: by sequence model
Step 3 of 6: 4-diphosphocytidyl-2-C-methyl-D-erythritol kinase, gene ispE (CKO_01272), UniProt A8AFZ9, EC 2.7.1.148
  4-CDP-2-C-methyl-D-erythritol + ATP = 4-CDP-2-C-methyl-D-erythritol 2-phosphate + ADP + H(+) [RHEA:18437]
  Evidence for the pathway: by sequence model
Step 4 of 6: 2-C-methyl-D-erythritol 2,4-cyclodiphosphate synthase, gene ispF (CKO_04107), UniProt A8ANW0, EC 4.6.1.12
  4-CDP-2-C-methyl-D-erythritol 2-phosphate = 2-C-methyl-D-erythritol 2,4-cyclic diphosphate + CMP [RHEA:23864]
  Cofactors: a divalent metal cation
  Evidence for the pathway: by sequence model
Step 5 of 6: 4-hydroxy-3-methylbut-2-en-1-yl diphosphate synthase (flavodoxin), gene ispG (CKO_00270), UniProt A8AD71, EC 1.17.7.3
  (2E)-4-hydroxy-3-methylbut-2-enyl diphosphate + oxidized [flavodoxin] + H2O + 2 H(+) = 2-C-methyl-D-erythritol 2,4-cyclic diphosphate + reduced [flavodoxin] [RHEA:43604]
  Cofactors: [4Fe-4S] cluster
  Evidence for the pathway: by sequence model
Step 6 of 6: 4-hydroxy-3-methylbut-2-enyl diphosphate reductase, gene ispH (CKO_03363), UniProt A8ALT3, EC 1.17.7.4
  isopentenyl diphosphate + 2 oxidized [2Fe-2S]-[ferredoxin] + H2O = (2E)-4-hydroxy-3-methylbut-2-enyl diphosphate + 2 reduced [2Fe-2S]-[ferredoxin] + 2 H(+) [RHEA:24488]
  dimethylallyl diphosphate + 2 oxidized [2Fe-2S]-[ferredoxin] + H2O = (2E)-4-hydroxy-3-methylbut-2-enyl diphosphate + 2 reduced [2Fe-2S]-[ferredoxin] + 2 H(+) [RHEA:24825]
  Cofactors: [4Fe-4S] cluster
  Evidence for the pathway: by sequence model

Pathway: isopentenyl diphosphate biosynthesis via DXP pathway (isoprenoid biosynthesis) in Citrobacter koseri (strain ATCC BAA-895 / CDC 4225-83 / SGSC4696).
